CXADR
Organism: Homo sapiens
Protein name: Coxsackievirus and adenovirus receptor

Receptors in cell-cell communication lists:
1. JAML (Junctional adhesion molecule-like): listed by Baccin 2019 (via LIANA), Cellinker (via LIANA), ConnectomeDB2025, LIANA consensus, NicheNet v2, connectomeDB2020; plasma membrane ligand; PMID 15800062
2. CXADR (Coxsackievirus and adenovirus receptor): listed by ConnectomeDB2025, connectomeDB2020; plasma membrane ligand; inferred from the human pair; PMID 10814828
3. KLRA1P: listed by NicheNet v2